MNXR183758: microbial collagenase

Reaction: 2 Peptides-holder = Collagens + H2O
Mass and charge balanced.
EC numbers: 3.4.24.3 (microbial collagenase); 3.4.24.7 (interstitial collagenase)

The same reaction in each source database:
- ModelSEED rxn40944: H2O + Collagens = H+ + 2 Peptides-holder
